Chitin
Drosophila melanogaster, Comparative Toxicogenomics Database, MeSH D002686

Interactions in context:
- SUR protein affects the reaction [Diflubenzuron results in decreased abundance of Chitin] (PMID 15262279)
- SUR protein affects the reaction [Glyburide results in decreased abundance of Chitin] (PMID 15262279)
